# Glucagon signaling pathway - Homo sapiens (human)
KEGG pathway hsa04922
Organism: Homo sapiens (human) (Eukaryotes > Animals > Mammals > Primates)
Class: Organismal Systems > Endocrine system

Glucagon is conventionally regarded as a counterregulatory hormone for insulin and plays a critical anti-hypoglycemic role by maintaining glucose homeostasis in both animals and humans. To increase blood glucose, glucagon promotes hepatic glucose output by increasing glycogenolysis and gluconeogenesis and by decreasing glycogenesis and glycolysis in a concerted fashion via multiple mechanisms. Glucagon also stimulates hepatic mitochondrial beta-oxidation to supply energy for glucose production. Glucagon performs its main effect via activation of adenylate cyclase. The adenylate-cyclase-derived cAMP activates protein kinase A (PKA), which then phosphorylates downstream targets, such as cAMP response element binding protein (CREB) and the bifunctional enzyme 6-phosphofructo-2-kinase/ fructose-2,6-bisphosphatase (one of the isoforms being PFK/FBPase 1, encoded by PFKFB1).

Interactions and regulation:
  AKT3/AKT1/AKT2 activates PDE3B.
  PDE3B inhibits 3',5'-Cyclic AMP.
  3',5'-Cyclic AMP activates PRKACA/PRKACB/PRKACG.
  PRKACA/PRKACB/PRKACG activates CREB3 group (CREB3, CREB1, ATF2, CREB3L4, ATF4, CREB3L2, CREB3L3, CREB3L1, CREB5), ITPR1/ITPR2/ITPR3, PFKFB1 and the complex of PHKA1 group (PHKA1, PHKA2, PHKB, PHKG1, PHKG2) + CALML6 group (CALML6, CALML5, CALM1, CALM2, CALM3, CALML3, CALML4) by phosphorylation.
  PRKACA/PRKACB/PRKACG inhibits SIK2, GYS1/GYS2 and PKM by phosphorylation.
  PRKACA/PRKACB/PRKACG indirectly activates PPP4R3C group (PPP4R3C, PPP4C, PPP4R3A, PPP4R3B) and PRKAG2 group (PRKAG2, PRKAG3, PRKAA1, PRKAA2, PRKAB1, PRKAB2, PRKAG1).
  CREB3 group changes state to CREB3 group.
  PPP4R3C group inhibits CRTC2 by dephosphorylation.
  CRTC2 changes state to CRTC2.
  SIK2 inhibits CRTC2 by phosphorylation.
  PRKAG2 group inhibits ACACA/ACACB by phosphorylation.
  The complex of PHKA1 group + CALML6 group activates PYGB/PYGL/PYGM by phosphorylation.
  The complex of CREB3 group + CRTC2 + CREBBP/EP300 induces expression of PPARGC1A, SIK/SIK1, G6PC1/G6PC2/G6PC3, PCK1/PCK2 and CPT1C/CPT1A/CPT1B.
  PPARGC1A changes state to PPARGC1A.
  SIK/SIK1 inhibits CRTC2 by phosphorylation.
  GCG activates GCGR.
  GCGR activates GNAS and GNAQ.
  GNAQ activates PLCB1 group (PLCB1, PLCB2, PLCB3, PLCB4).
  PLCB1 group activates D-myo-Inositol 1,4,5-trisphosphate.
  D-myo-Inositol 1,4,5-trisphosphate activates ITPR1/ITPR2/ITPR3.
  GNAS activates ADCY2.
  ADCY2 activates 3',5'-Cyclic AMP.
  Calcium cation activates CAMK2A group (CAMK2A, CAMK2B, CAMK2D, CAMK2G) and PPP3CA group (PPP3CA, PPP3CB, PPP3CC, PPP3R1, PPP3R2).
  PPP3CA group activates CRTC2 by dephosphorylation.
  CAMK2A group indirectly activates FOXO1 by phosphorylation.
  FOXO1 changes state to FOXO1.
  The complex of PPARGC1A + PPARA induces expression of G6PC1/G6PC2/G6PC3, PCK1/PCK2 and CPT1C/CPT1A/CPT1B.
  The complex of PPARGC1A + FOXO1 induces expression of G6PC1/G6PC2/G6PC3, PCK1/PCK2 and CPT1C/CPT1A/CPT1B.
  Malonyl-CoA inhibits CPT1C/CPT1A/CPT1B.
  PRMT1 activates FOXO1.
  beta-D-Fructose 2,6-bisphosphate activates PFKL/PFKM/PFKP.
  beta-D-Fructose 2,6-bisphosphate inhibits FBP1/FBP2.

Genes:
  AKT3 (10000): AKT serine/threonine kinase 3 [K04456; EC 2.7.11.1]
  SIK (102724428): salt inducible kinase 1B (putative) [K19008; EC 2.7.11.1]
  CREB3 (10488): cAMP responsive element binding protein 3 [K09048]
  ADCY2 (108): adenylate cyclase 2 [K08042; EC 4.6.1.1]
  PPARGC1A (10891): PPARG coactivator 1 alpha [K07202]
  CPT1C (126129): carnitine palmitoyltransferase 1C [K08765, K19524; EC 2.3.1.21, 2.3.1.21]
  CPT1A (1374): carnitine palmitoyltransferase 1A [K08765; EC 2.3.1.21]
  CPT1B (1375): carnitine palmitoyltransferase 1B [K08765, K19523; EC 2.3.1.21, 2.3.1.21]
  CREB1 (1385): cAMP responsive element binding protein 1 [K05870]
  ATF2 (1386): activating transcription factor 2 [K04450]
  CREBBP (1387): CREB binding lysine acetyltransferase [K04498; EC 2.3.1.48]
  PPP4R3C (139420): protein phosphatase 4 regulatory subunit 3C [K17491]
  CREB3L4 (148327): cAMP responsive element binding protein 3 like 4 [K09048]
  SIK1 (150094): salt inducible kinase 1 [K19008; EC 2.7.11.1]
  LDHAL6A (160287): lactate dehydrogenase A like 6A [K00016; EC 1.1.1.27]
  CALML6 (163688): calmodulin like 6 [K02183]
  CRTC2 (200186): CREB regulated transcription coactivator 2 [K16333]
  EP300 (2033): EP300 lysine acetyltransferase [K04498; EC 2.3.1.48]
  AKT1 (207): AKT serine/threonine kinase 1 [K04456; EC 2.7.11.1]
  AKT2 (208): AKT serine/threonine kinase 2 [K04456; EC 2.7.11.1]
  FBP1 (2203): fructose-bisphosphatase 1 [K03841; EC 3.1.3.11]
  FOXO1 (2308): forkhead box O1 [K07201]
  SIK2 (23235): salt inducible kinase 2 [K16311; EC 2.7.11.1]
  PLCB1 (23236): phospholipase C beta 1 [K05858; EC 3.1.4.11]
  SIRT1 (23411): sirtuin 1 [K11411; EC 2.3.1.286]
  G6PC1 (2538): glucose-6-phosphatase catalytic subunit 1 [K01084; EC 3.1.3.9]
  GCG (2641): glucagon [K05259]
  GCGR (2642): glucagon receptor [K04583]
  GCK (2645): glucokinase [K12407; EC 2.7.1.2]
  GNAQ (2776): G protein subunit alpha q [K04634]
  GNAS (2778): GNAS complex locus [K04632]
  GYS1 (2997): glycogen synthase 1 [K00693; EC 2.4.1.11]
  GYS2 (2998): glycogen synthase 2 [K00693; EC 2.4.1.11]
  ACACA (31): acetyl-CoA carboxylase alpha [K11262; EC 6.4.1.2, 6.3.4.14, 2.1.3.15]
  ACACB (32): acetyl-CoA carboxylase beta [K01946, K11262; EC 6.4.1.2, 6.3.4.14, 2.1.3.15, 6.4.1.2, 6.3.4.14, 2.1.3.15]
  PRMT1 (3276): protein arginine methyltransferase 1 [K11434; EC 2.1.1.319]
  ITPR1 (3708): inositol 1,4,5-trisphosphate receptor type 1 [K04958]
  ITPR2 (3709): inositol 1,4,5-trisphosphate receptor type 2 [K04959]
  ITPR3 (3710): inositol 1,4,5-trisphosphate receptor type 3 [K04960]
  LDHA (3939): lactate dehydrogenase A [K00016; EC 1.1.1.27]
  LDHB (3945): lactate dehydrogenase B [K00016; EC 1.1.1.27]
  LDHC (3948): lactate dehydrogenase C [K00016; EC 1.1.1.27]
  PGAM4 (441531): phosphoglycerate mutase family member 4 [K01834; EC 5.4.2.11]
  ATF4 (468): activating transcription factor 4 [K04374]
  PCK1 (5105): phosphoenolpyruvate carboxykinase 1 [K01596; EC 4.1.1.32]
  PCK2 (5106): phosphoenolpyruvate carboxykinase 2, mitochondrial [K01596; EC 4.1.1.32]
  PDE3B (5140): phosphodiesterase 3B [K13296; EC 3.1.4.17]
  PRKAG2 (51422): protein kinase AMP-activated non-catalytic subunit gamma 2 [K07200]
  PDHA1 (5160): pyruvate dehydrogenase E1 subunit alpha 1 [K00161; EC 1.2.4.1]
  PDHA2 (5161): pyruvate dehydrogenase E1 subunit alpha 2 [K00161; EC 1.2.4.1]
  PDHB (5162): pyruvate dehydrogenase E1 subunit beta [K00162; EC 1.2.4.1]
  CALML5 (51806): calmodulin like 5 [K02183]
  PFKFB1 (5207): 6-phosphofructo-2-kinase/fructose-2,6-biphosphatase 1 [K19028; EC 2.7.1.105, 3.1.3.46]
  PFKL (5211): phosphofructokinase, liver type [K00850; EC 2.7.1.11]
  PFKM (5213): phosphofructokinase, muscle [K00850; EC 2.7.1.11]
  PFKP (5214): phosphofructokinase, platelet [K00850; EC 2.7.1.11]
  PGAM1 (5223): phosphoglycerate mutase 1 [K01834; EC 5.4.2.11]
  PGAM2 (5224): phosphoglycerate mutase 2 [K01834; EC 5.4.2.11]
  PHKA1 (5255): phosphorylase kinase regulatory subunit alpha 1 [K07190]
  PHKA2 (5256): phosphorylase kinase regulatory subunit alpha 2 [K07190]
  PHKB (5257): phosphorylase kinase regulatory subunit beta [K07190]
  PHKG1 (5260): phosphorylase kinase catalytic subunit gamma 1 [K00871; EC 2.7.11.19]
  PHKG2 (5261): phosphorylase kinase catalytic subunit gamma 2 [K00871; EC 2.7.11.19]
  PKM (5315): pyruvate kinase M1/2 [K00873; EC 2.7.1.40]
  PLCB2 (5330): phospholipase C beta 2 [K05858; EC 3.1.4.11]
  PLCB3 (5331): phospholipase C beta 3 [K05858; EC 3.1.4.11]
  PLCB4 (5332): phospholipase C beta 4 [K05858; EC 3.1.4.11]
  PRKAG3 (53632): protein kinase AMP-activated non-catalytic subunit gamma 3 [K07200]
  PPARA (5465): peroxisome proliferator activated receptor alpha [K07294]
  PPP3CA (5530): protein phosphatase 3 catalytic subunit alpha [K04348; EC 3.1.3.16]
  PPP4C (5531): protein phosphatase 4 catalytic subunit [K15423; EC 3.1.3.16]
  PPP3CB (5532): protein phosphatase 3 catalytic subunit beta [K04348; EC 3.1.3.16]
  PPP3CC (5533): protein phosphatase 3 catalytic subunit gamma [K04348; EC 3.1.3.16]
  PPP3R1 (5534): protein phosphatase 3 regulatory subunit B, alpha [K06268]
  PPP3R2 (5535): protein phosphatase 3 regulatory subunit B, beta [K06268]
  PRKAA1 (5562): protein kinase AMP-activated catalytic subunit alpha 1 [K07198; EC 2.7.11.31]
  PRKAA2 (5563): protein kinase AMP-activated catalytic subunit alpha 2 [K07198; EC 2.7.11.31]
  PRKAB1 (5564): protein kinase AMP-activated non-catalytic subunit beta 1 [K07199]
  PRKAB2 (5565): protein kinase AMP-activated non-catalytic subunit beta 2 [K07199]
  PRKACA (5566): protein kinase cAMP-activated catalytic subunit alpha [K04345; EC 2.7.11.11]
  PRKACB (5567): protein kinase cAMP-activated catalytic subunit beta [K04345; EC 2.7.11.11]
  PPP4R3A (55671): protein phosphatase 4 regulatory subunit 3A [K17491]
  PRKACG (5568): protein kinase cAMP-activated catalytic subunit gamma [K04345; EC 2.7.11.11]
  PRKAG1 (5571): protein kinase AMP-activated non-catalytic subunit gamma 1 [K07200]
  PPP4R3B (57223): protein phosphatase 4 regulatory subunit 3B [K17491]
  G6PC2 (57818): glucose-6-phosphatase catalytic subunit 2 [K01084; EC 3.1.3.9]
  PYGB (5834): glycogen phosphorylase B [K00688; EC 2.4.1.1]
  PYGL (5836): glycogen phosphorylase L [K00688; EC 2.4.1.1]
  PYGM (5837): glycogen phosphorylase, muscle associated [K00688; EC 2.4.1.1]
  CREB3L2 (64764): cAMP responsive element binding protein 3 like 2 [K09048]
  SLC2A1 (6513): solute carrier family 2 member 1 [K07299]
  SLC2A2 (6514): solute carrier family 2 member 2 [K07593]
  CALM1 (801): calmodulin 1 [K02183]
  CALM2 (805): calmodulin 2 [K02183]
  CALM3 (808): calmodulin 3 [K02183]
  CALML3 (810): calmodulin like 3 [K02183]
  CAMK2A (815): calcium/calmodulin dependent protein kinase II alpha [K04515; EC 2.7.11.17]
  CAMK2B (816): calcium/calmodulin dependent protein kinase II beta [K04515; EC 2.7.11.17]
  CAMK2D (817): calcium/calmodulin dependent protein kinase II delta [K04515; EC 2.7.11.17]
  CAMK2G (818): calcium/calmodulin dependent protein kinase II gamma [K04515; EC 2.7.11.17]
  CREB3L3 (84699): cAMP responsive element binding protein 3 like 3 [K09048]
  FBP2 (8789): fructose-bisphosphatase 2 [K03841; EC 3.1.3.11]
  CREB3L1 (90993): cAMP responsive element binding protein 3 like 1 [K09048]
  CALML4 (91860): calmodulin like 4 [K02183]
  LDHAL6B (92483): lactate dehydrogenase A like 6B [K00016; EC 1.1.1.27]
  G6PC3 (92579): glucose-6-phosphatase catalytic subunit 3 [K01084; EC 3.1.3.9]
  CREB5 (9586): cAMP responsive element binding protein 5 [K09047]

Compounds on the reference map, across all species:
Pyruvate; Acetyl-CoA; 2-Oxoglutarate; D-Glucose; Oxaloacetate; Acyl-CoA; Succinate; Phosphoenolpyruvate; Calcium cation; Malonyl-CoA; D-Fructose 6-phosphate; D-Glucose 1-phosphate; Fumarate; (S)-Malate; Citrate; Glycogen; (S)-Lactate; 3-Phospho-D-glycerate; Isocitrate; D-Fructose 1,6-bisphosphate; 3',5'-Cyclic AMP; 2-Phospho-D-glycerate; beta-D-Fructose 2,6-bisphosphate; alpha-D-Glucose 6-phosphate; beta-D-Glucose 6-phosphate; D-myo-Inositol 1,4,5-trisphosphate

Drugs:
  Glucagon (USP/INN); Bucladesine sodium (JAN); Tesaglitazar (JAN/USAN/INN); Cilostazol (JP18/USP/INN); Glucagon hydrochloride; Ingliforib (USAN/INN); Muraglitazar (USAN/INN); Theofibrate (USAN); Bucladesine (INN); Aleglitazar (USAN); Naveglitazar (USAN/INN); Indeglitazar (USAN); Crotedumab (USAN/INN); Cotadutide (USAN/INN); Dasiglucagon (USAN); Efinopegdutide (USAN/INN); Volagidemab (USAN/INN); Firsocostat (USAN/INN); Clesacostat (USAN); Clesacostat tromethamine (USAN); Mazdutide (USAN/INN); Dasiglucagon hydrochloride; Retatrutide (USAN); Carfloglitazar (INN); Pemvidutide (USAN/INN); Survodutide (USAN/INN)

Related pathways:
  Glycolysis / Gluconeogenesis; Citrate cycle (TCA cycle); Fatty acid biosynthesis; Oxidative phosphorylation; Calcium signaling pathway; cAMP signaling pathway; FoxO signaling pathway; Insulin signaling pathway

References:
  Jiang G and Zhang BB. Glucagon and regulation of glucose metabolism. Am J Physiol Endocrinol Metab 284:E671-8 (2003) doi:10.1152/ajpendo.00492.2002
  Rui L. Energy metabolism in the liver. Compr Physiol 4:177-97 (2014) doi:10.1002/cphy.c130024
  Jitrapakdee S. Transcription factors and coactivators controlling nutrient and hormonal regulation of hepatic gluconeogenesis. Int J Biochem Cell Biol 44:33-45 (2012) doi:10.1016/j.biocel.2011.10.001
  Desvergne B et al. Transcriptional regulation of metabolism. Physiol Rev 86:465-514 (2006) doi:10.1152/physrev.00025.2005
  Hardie DG. Organismal carbohydrate and lipid homeostasis. Cold Spring Harb Perspect Biol 4:a006031 (2012) doi:10.1101/cshperspect.a006031
  Hasenour CM et al. Emerging role of AMP-activated protein kinase in endocrine control of metabolism in the liver. Mol Cell Endocrinol 366:152-62 (2013) doi:10.1016/j.mce.2012.06.018
  Quesada I et al. Physiology of the pancreatic alpha-cell and glucagon secretion: role in glucose homeostasis and diabetes. J Endocrinol 199:5-19 (2008) doi:10.1677/JOE-08-0290
  Oh KJ et al. CREB and FoxO1: two transcription factors for the regulation of hepatic gluconeogenesis. BMB Rep 46:567-74 (2013) doi:10.5483/BMBRep.2013.46.12.248
  Cheng A and Saltiel AR. More TORC for the gluconeogenic engine. Bioessays 28:231-4 (2006) doi:10.1002/bies.20375
  Altarejos JY and Montminy M. CREB and the CRTC co-activators: sensors for hormonal and metabolic signals. Nat Rev Mol Cell Biol 12:141-51 (2011) doi:10.1038/nrm3072
  Pernicova I and Korbonits M. Metformin--mode of action and clinical implications for diabetes and cancer. Nat Rev Endocrinol 10:143-56 (2014) doi:10.1038/nrendo.2013.256
  Hirota K and Fukamizu A. Transcriptional regulation of energy metabolism in the liver. J Recept Signal Transduct Res 30:403-9 (2010) doi:10.3109/10799893.2010.509730
  Chalkiadaki A and Guarente L. Metabolic signals regulate SIRT1 expression. EMBO Rep 12:985-6 (2011) doi:10.1038/embor.2011.179
  Chalkiadaki A and Guarente L. Sirtuins mediate mammalian metabolic responses to nutrient availability. Nat Rev Endocrinol 8:287-96 (2012) doi:10.1038/nrendo.2011.225
  Tang BL and Chua CE. Is systemic activation of Sirt1 beneficial for ageing-associated metabolic disorders? Biochem Biophys Res Commun 391:6-10 (2010) doi:10.1016/j.bbrc.2009.11.016
  Ozcan L et al. Calcium signaling through CaMKII regulates hepatic glucose production in fasting and obesity. Cell Metab 15:739-51 (2012) doi:10.1016/j.cmet.2012.03.002
  Wang Y et al. Inositol-1,4,5-trisphosphate receptor regulates hepatic gluconeogenesis in fasting and diabetes. Nature 485:128-32 (2012) doi:10.1038/nature10988
